# PGC-1 and ERR-induced regulator in muscle protein 1
KEGG ortholog K26738
Symbol: PERM1

Functional classification:
- KEGG Orthology (KO) > Brite Hierarchies > Protein families: genetic information processing > Mitochondrial biogenesis
- Mitochondrial biogenesis > Mitochondrial quality control factors > Regulator of mitochondrial biogenesis > Other regulator of mitochondrial biogenesis

Genes in model organisms:
- Homo sapiens (human): PERM1
- Mus musculus (house mouse): Perm1
- Rattus norvegicus (rat): Perm1

References:
- Cho Y et al. Peroxisome proliferator-activated receptor gamma coactivator 1 (PGC-1)- and estrogen-related receptor (ERR)-induced regulator in muscle 1 (Perm1) is a tissue-specific regulator of oxidative capacity in skeletal muscle cells. J Biol Chem 288:25207-18 (2013) doi:10.1074/jbc.M113.489674
